# T-box(Leu) regulon

Organism: Lactobacillus johnsonii NCC 533
Source: RegPrecise 3
Regulator type: RNA regulatory element
Size: 1 genes in 1 operons
Method: comparative genomics reconstruction; positions are relative to the first gene's start codon

Regulated operons:
- leuS. Element: AAAAATAAAGGCTAG... at -240 (score 85.9). Genes: leuS (LJ0680): Leucyl-tRNA synthetase (EC 6.1.1.4).

Biological process: Amino acid metabolism
Effector: Leu-tRNA
Regulator family: RF00230
Regulog: T-box(Leu) - Lactobacillaceae
